POLK (polymerase (DNA directed) kappa)
Signalling relations curated in SPIKE. Organism: Homo sapiens.

Upstream: CDKN1A inhibits (-) the regulation of Damage processing by POLK by dephosphorylation, acting on POLK [Avkin 2006, PMID 16678112]
Upstream: TP53 inhibits (-) the regulation of Damage processing by POLK, acting on POLK [Avkin 2006, PMID 16678112]
Upstream: SP1 activates (+) POLK by transcription regulation [Lemee 2007, PMID 17099721]
Upstream: CREB1 activates (+) POLK by transcription regulation [Lemee 2007, PMID 17099721]
Downstream: POLK activates (+) Damage processing by dephosphorylation [Auclair 2009, PMID 19440044]
Interacts with: PCNA (IP) [PMID 16611994]; REV1 (IP) [PMID 15189446]